ethene biosynthesis I (plants)

Source: MetaCyc pathway diagram

Identifier: ETHYL-PWY

Processes:
1. SAM => S-methyl-5'-thioadenosine + 1-aminocyclopropane-1-carboxylate + H+
   catalysed by: 1-aminocyclopropane-1-carboxylate synthase; ACS2; ACS4
2. O2 + L-ascorbate + 1-aminocyclopropane-1-carboxylate + H+ => L-dehydro-ascorbate + hydrogen cyanide + 2 H2O + ethene + CO2
   catalysed by: 1-aminocyclopropane-1-carboxylate oxidase; aminocyclopropane-1-carboxylate oxidase
3. ATP + met + H2O => diphosphate + phosphate + SAM
   catalysed by: MetK; Sam-1; methionine adenosyltransferase (inhibited by diphosphate, SAM); methionine adenosyltransferase [cytoplasm] (needs or is activated by Mn2+ [cytoplasm], Mg2+ [cytoplasm], Co2+ [cytoplasm], ammonium [cytoplasm], K+ [cytoplasm]) (inhibited by ADP [cytoplasm], SAM [cytoplasm], GTP [cytoplasm], triphosphate [cytoplasm], L-ethionine [cytoplasm], phosphate [cytoplasm], cycloleucine [cytoplasm], diphosphate [cytoplasm], CTP [cytoplasm]); SAMS2; Sam1 (needs or is activated by Mg2+, K+, SAM) (inhibited by diphosphate, cycloleucine, trifluoromethionine, SAM, triphosphate, GTP, (2S,4Z)-2-aminohex-4-enoate, (2S)-2-aminohex-4-ynoate); MetK (needs or is activated by Mg2+, K+); Sam2; MetK (needs or is activated by Mg2+, K+) (inhibited by diimidotriphosphate, SAM, adenylyl-imidodiphosphate, UO2+, 3-(sulfanylcarbamoyl)-L-alanine, L-norleucine, triphosphate, phosphate, diphosphate)
